Glycogen biosynthesis in Actinobacillus pleuropneumoniae serotype 3 (strain JL03)

Class: Glycan biosynthesis

Member: 1,4-alpha-glucan branching enzyme GlgB, gene glgB (APJL_0362), UniProt B0BT96, EC 2.4.1.18
  Transfers a segment of a (1->4)-alpha-D-glucan chain to a primary hydroxy group in a similar glucan chain.
  Evidence for the pathway: by sequence model
